Regulated entity: COMT
Type: protein
Organism: Homo sapiens
Identifier: P21964
Protein name: Catechol O-methyltransferase

Curated causal relations that act on it:
17beta-hydroxy-5alpha-androstan-3-one (small molecule) up-regulates COMT (indirect).
  Evidence (PMID 17612537; Homo sapiens; Regulation of expression): Catechol O-methyltransferase expression in granulosa cells was up-regulated by insulin, DHT, and ATRA.

INS (Insulin) increases the expression of COMT by transcriptional regulation (indirect).
  Evidence (PMID 17612537; Homo sapiens, granulosa cell; Regulation of expression): Catechol O-methyltransferase expression in granulosa cells was up-regulated by insulin, DHT, and ATRA.

progesterone (small molecule) down-regulates COMT (indirect).
  Evidence (PMID 17138778; Regulation of expression): Catechol-O-methyltransferase expression was down-regulated by progesterone or estrogen.

entacapone (chemical) down-regulates the activity of COMT by chemical inhibition.
  Evidence (PMID 9681662; Homo sapiens, liver): Entacapone and tolcapone were powerful inhibitors of COMT and their IC50 estimates were 151 and 773 nM (P=0.008), respectively, in the liver; consistent results were obtained with the other tissues.
  Evidence (PMID 7703232; in vitro): Human soluble (S) and membrane-bound (MB) catechol O-methyltransferase (COMT, EC 2.1.1.6) enzymes have been expressed at sufficiently high levels in Escherichia coli and in baculovirus-infected insect cells to allow kinetic characterization of the enzyme forms. The use of tight-binding inhibitors such as entacapone enabled the estimation of actual enzyme concentrations and, thereby, comparison of velocity parameters, substrate selectivity, and regioselectivity of the methylation of both enzyme forms.

tolcapone (chemical) down-regulates the activity of COMT by chemical inhibition.
  Evidence (PMID 9681662; Homo sapiens): Entacapone and tolcapone were powerful inhibitors of COMT and their IC50 estimates were 151 and 773 nM (P=0.008), respectively, in the liver; consistent results were obtained with the other tissues.
  Evidence (PMID 26919286; Mus musculus): The present work illustrates the potential therapeutic efficacy of COMT inhibition in alleviating cognitive impairment. A brain-penetrant COMT inhibitor, tolcapone, was tested in normal and phencyclidine-treated rats and COMT-Val transgenic mice.

IKBKB (Inhibitor of nuclear factor kappa-B kinase subunit beta) represses the expression of COMT by transcriptional regulation (indirect).
  Evidence (PMID 19291302; Homo sapiens, astrocytoma cell; Regulation of expression): TNFα-dependent COMT downregulation was indeed mediated by the NF-κB pathway. Transient expression of p65, the essential component of NF-κB complexes, or IKKβ, the major positive regulator of NF-κB activition, significantly decreased P2-COMT reporter expression.

RELA (Transcription factor p65) represses the expression of COMT by transcriptional regulation (indirect).
  Evidence (PMID 19291302; Homo sapiens, astrocytoma cell; Regulation of expression): TNFα-dependent COMT downregulation was indeed mediated by the NF-κB pathway. Transient expression of p65, the essential component of NF-κB complexes, or IKKβ, the major positive regulator of NF-κB activition, significantly decreased P2-COMT reporter expression.

TNF (Tumor necrosis factor) represses the expression of COMT by transcriptional regulation (indirect).
  Evidence (PMID 19291302; Rattus norvegicus, astrocyte; Regulation of expression): COMT gene expression is downregulated by TNFα in primary rat astrocytes at both protein and mRNA levels.